pyrroloquinoline quinone biosynthesis protein B coenzyme PQQ synthesis protein B (pqqB, PA1986)

Organism: Pseudomonas aeruginosa PAO1
Location: Cytoplasmic
General function: cofactor biosynthetic process, transport, pyrroloquinoline quinone biosynthetic process